Dpm2 (MGI:MGI:1330238)
Organism: Mus musculus
Type: Gene Ontology causal activity model

Annotated activities:
- Dpm2 has dolichyl-phosphate beta-D-mannosyltransferase activity [sequence orthology: PMID 9724629]
- Dpm2 acts causally upstream of or within GPI anchor biosynthetic process [sequence orthology: PMID 9724629]
- Dpm2 acts causally upstream of or within dolichyl monophosphate biosynthetic process [sequence orthology: PMID 9724629]
- Dpm2 has protein binding [physical interaction: PMID 11591653]
Other statements:
- Dpm2 (located in endoplasmic reticulum) [sequence orthology: PMID 9724629]
- Dpm2 (located in membrane) [match to sequence model: PMID 9724629]
- Dpm2 (part of dolichol-phosphate-mannose synthase complex) [sequence orthology: PMID 9724629]
- Dpm2 (part of glycosylphosphatidylinositol-N-acetylglucosaminyltransferase (GPI-GnT) complex) [sequence orthology: GO_REF:0000008]